Relations of Homo sapiens NORAD in Comparative Toxicogenomics Database, through Pathway Commons
This database curates links between chemicals and genes. Its gene-to-gene pairs are inferred by rule, often only because both genes are linked to the same chemical, so the cited papers may not show a direct effect.

NORAD controls expression of APAF1 [PMID 37406984]; BAX [PMID 37406984]; BCL2 [PMID 37406984]; CASP3 [PMID 37406984]; MAP1LC3B [PMID 37406984]; MFF [PMID 37406984]; TP53 [PMID 37406984].
NORAD is affected by acrolein [PMID 32699268]; alpha-pinene [PMID 32699268]; doxorubicin [PMID 29803840, 37406984]; ozone [PMID 32699268]; volatile organic compound [PMID 32699268]; vorinostat [PMID 27188386].